Organism: Arabidopsis thaliana
Source: AGRIS AtRegNet

Targets (1):
- PHB (AT2G34710), Homeobox-leucine zipper family protein / lipid-binding START domain-containing protein: direct, Taylor-Teeples et al. 2014, PMID 25533953

Regulon: BBX21 regulon
Regulator gene: AT1G75540, salt tolerance homolog2
